EC 2.7.1.149: 1-phosphatidylinositol-5-phosphate 4-kinase (BRENDA) (part 2 of 3)
Reaction: ATP + 1-phosphatidyl-1D-myo-inositol 5-phosphate = ADP + 1-phosphatidyl-1D-myo-inositol 4,5-bisphosphate

Sinha, R.K.; Bojjireddy, N.; Kulkarni, D.; Ratheesh, A.; Chiplunkar, S.V.; Gude, R.; Subrahmanyam, G. Type II phosphatidylinositol 4-kinase beta is an integral signaling component of early T cell activation mechanisms (2013), Biochimie, 95, 1560-1566.
Organisms: Homo sapiens
Natural substrates and products: ATP + 1-phosphatidyl-1D-myo-inositol 5-phosphate -> ADP + 1-phosphatidyl-1D-myo-inositol 4,5-bisphosphate
Function: physiological function (the enzyme plays a role in CD3 receptor signal transduction and is is a key component in early T cell activation signaling cascades)
Source tissue: JURKAT cell
Names used: type II phosphatidylinositol 4-kinase beta; type II PtdIns 4-kinase beta

Boura, E.; Nencka, R. Phosphatidylinositol 4-kinases: Function, structure, and inhibition (2015), Exp. Cell Res., 337, 136-145.
Organisms: Homo sapiens
Natural substrates and products: ATP + 1-phosphatidyl-1D-myo-inositol 5-phosphate -> ADP + 1-phosphatidyl-1D-myo-inositol 4,5-bisphosphate
Names used: MSS4p; PI4P-5 kinase

Elouarrat, D.; van der Velden, Y.U.; Jones, D.R.; Moolenaar, W.H.; Divecha, N.; Haramis, A.P. Role of phosphatidylinositol 5-phosphate 4-kinase ? in zebrafish development (2013), Int. J. Biochem. Cell Biol., 45, 1293-1301.
Organisms: Danio rerio
Natural substrates and products: ATP + 1-phosphatidyl-1D-myo-inositol 5-phosphate -> ADP + 1-phosphatidyl-1D-myo-inositol 4,5-bisphosphate
Function: malfunction (enzyme knockdown leads to severe morphological abnormalities, including midbody winding defects at 48 h post-fertilization)
Expression: up-regulated (at later embryonic stages, high PIP4Kalpha expression is detected in the head and the pectoral fins)
Source tissue: brain; central nervous system; embryo; eye; fin; retina; somite
Subunits: x * 46000, SDS-PAGE
Molecular weight: 46000 Da (x * 46000, SDS-PAGE)
Purification: heparin agarose column chromatography
Names used: phosphatidylinositol 5-phosphate 4-kinase; PIP4Kalpha

Xu, J.X.; Si, M.; Zhang, H.R.; Chen, X.J.; Zhang, X.D.; Wang, C.; Du, X.N.; Zhang, H.L. Phosphoinositide kinases play key roles in norepinephrine- and angiotensin II-induced increase in phosphatidylinositol 4,5-bisphosphate and modulation of cardiac function (2014), J. Biol. Chem., 289, 6941-6948.
Organisms: Rattus norvegicus
Natural substrates and products: ATP + 1-phosphatidyl-1D-myo-inositol 5-phosphate -> ADP + 1-phosphatidyl-1D-myo-inositol 4,5-bisphosphate
Source tissue: cardiomyocyte
Names used: phosphatidylinositol 4-phosphate 5-kinase gamma; PIP5Kgamma

Bojjireddy, N.; Sinha, R.K.; Subrahmanyam, G. Type II phosphatidylinositol 4-kinases interact with FcepsilonRIgamma subunit in RBL-2H3 cells (2014), Mol. Cell. Biochem., 390, 197-203.
Organisms: Homo sapiens
Inhibitors (-): piperine (complete inhibition at 0.1 mM)
Function: physiological function (the enzyme is part of piperine-mediated anti-inflammatory signaling mechanisms)
Source tissue: RBL-2H3 cell
Cloning: expressed in Escherichia coli BL21(DE3) cells
Purification: Ni-NTA column chromatography, and gel filtration
Names used: phosphatidylinositol 4-kinase; type II PtdIns 4-kinase

Tang, Y.; Zhao, C.Y.; Tan, S.T.; Xue, H.W. Arabidopsis type II phosphatidylinositol 4-kinase PI4Kgamma5 regulates auxin biosynthesis and leaf margin development through interacting with membrane-bound transcription factor ANAC078 (2016), PLoS Genet., 12, e1006252.
Organisms: Arabidopsis thaliana
Protein: ecotype Columbia-0
Substrates and products: the enzyme phosphorylated His-tagged ANAC078 protein at the C-terminus
Function: malfunction (isoform PI4Kgamma5 deficiency results in the serrated leaves and accelerated cell division at leaf margin due to the increased auxin level); physiological function (isoform PI4Kgamma5 interacts with transcription factor ANAC078 to negatively regulate auxin synthesis and hence influences cell proliferation and leaf development)
Localisation: plasma membrane
Source tissue: cotyledon; flower; fruit; leaf (highest expression); root; seedling; sepal; stem
Cloning: expressed in Escherichia coli BL21 cells
Purification: Ni-NTA His binding resin column chromatography, and gel filtration
Names used: PI4Kgamma5; type II phosphatidylinositol 4-kinase

Gupta, A.; Toscano, S.; Trivedi, D.; Jones, D.R.; Mathre, S.; Clarke, J.H.; Divecha, N.; Raghu, P. Phosphatidylinositol 5-phosphate 4-kinase (PIP4K) regulates TOR signaling and cell growth during Drosophila development (2013), Proc. Natl. Acad. Sci. USA, 110, 5963-5968.
Organisms: Drosophila melanogaster
Natural substrates and products: ATP + 1-phosphatidyl-1D-myo-inositol 5-phosphate -> ADP + 1-phosphatidyl-1D-myo-inositol 4,5-bisphosphate
Function: malfunction (loss-of-function mutants in PIP4K show reduced body weight and prolonged larval development); physiological function (the enzyme regulates TOR signaling and cell growth during Drosophila development)
Source tissue: larva
Variants: D271K (inactive)
Names used: phosphatidylinositol 5-phosphate 4-kinase; PIP4K; PIP4KIIalpha

Manz, T.D.; Sivakumaren, S.C.; Yasgar, A.; Hall, M.D.; Davis, M.I.; Seo, H.S.; Card, J.D.; Ficarro, S.B.; Shim, H.; Marto, J.A.; Dhe-Paganon, S.; Sasaki, A.T.; Boxer, M.B.; Simeonov, A.; Cantley, L.C.; Shen, M.; Zhang, T.; Ferguson, F.M.; Gray, N.S. Structure-activity relationship study of covalent pan-phosphatidylinositol 5-phosphate 4-kinase inhibitors (2020), ACS Med. Chem. Lett., 11, 346-352 .
Organisms: Homo sapiens
Natural substrates and products: ATP + 1-phosphatidyl-1D-myo-inositol 5-phosphate -> ADP + 1-phosphatidyl-1D-myo-inositol 4,5-bisphosphate
Inhibitors (-): (2E)-4-(dimethylamino)-N-[1-[(3-[[6-(1H-pyrrolo[2,3-b]pyridin-5-yl)pyrimidin-4-yl]amino]phenyl)acetyl]piperidin-4-yl]but-2-enamide; (2Z)-2-(1H-indol-3-yl)-3-(isoquinolin-5-yl)prop-2-enenitrile; 3-[[(2E)-4-(dimethylamino)but-2-enoyl]amino]-N-(3-[[6-(1H-pyrrolo[2,3-b]pyridin-5-yl)pyrimidin-4-yl]amino]phenyl)benzamide; 4-amino-2-(4,4-dimethyl-2-oxoimidazolidin-1-yl)-N-[3-(trifluoromethyl)phenyl]pyrimidine-5-carboxamide; 4-[[(2E)-4-(dimethylamino)but-2-enoyl]amino]-N-(3-[[6-(1H-pyrrolo[2,3-b]pyridin-5-yl)pyrimidin-4-yl]amino]phenyl)benzamide; 4-[[(2E)-4-(dimethylamino)but-2-enoyl]amino]-N-(3-[[6-(1H-pyrrolo[2,3-b]pyridin-5-yl)pyrimidin-4-yl]amino]phenyl)cyclohexane-1-carboxamide; 4-[[(2E)-4-(dimethylamino)but-2-enoyl]amino]-N-(3-[[6-(2-methyl-2H-benzimidazol-5-yl)pyrimidin-4-yl]amino]phenyl)benzamide; 4-[[(2E)-4-(dimethylamino)but-2-enoyl]amino]-N-(3-[[6-(4-methylanilino)pyrimidin-4-yl]amino]phenyl)benzamide; 4-[[(2E)-4-(dimethylamino)but-2-enoyl]amino]-N-(3-[[7-(4-methylphenyl)-7H-pyrrolo[2,3-d]pyrimidin-4-yl]amino]phenyl)benzamide; 4-[[(2E)-4-(dimethylamino)but-2-enoyl]amino]-N-(4-methyl-3-[[6-(1H-pyrrolo[2,3-b]pyridin-5-yl)pyrimidin-4-yl]amino]phenyl)benzamide; 4-[[(2E)-4-(dimethylamino)but-2-enoyl]amino]-N-(5-[[6-(1H-indol-3-yl)pyrimidin-4-yl]amino]-2-methylphenyl)benzamide; 4-[[(2E)-4-(dimethylamino)but-2-enoyl]amino]-N-[(3-[[6-(1H-indol-3-yl)pyrimidin-4-yl]amino]phenyl)methyl]benzamide; 5-[3-(methylsulfonyl)phenyl]-4-[(1-methyl-1H-tetrazol-5-yl)sulfanyl]thieno[2,3-d]pyrimidine; N-(3-[[6-([1,1'-biphenyl]-3-yl)pyrimidin-4-yl]amino]phenyl)-4-[[(2E)-4-(dimethylamino)but-2-enoyl]amino]benzamide; N-[3-([6-[([1,1'-biphenyl]-3-yl)amino]pyrimidin-4-yl]amino)phenyl]-4-[[(2E)-4-(dimethylamino)but-2-enoyl]amino]benzamide; N-[3-([6-[([1,1'-biphenyl]-4-yl)amino]pyrimidin-4-yl]amino)phenyl]-4-[[(2E)-4-(dimethylamino)but-2-enoyl]amino]benzamide; NIH-12848; THZ-P1-2; tyrphostin AG 538
Ki: 0.0013 mM for 4-[[(2E)-4-(dimethylamino)but-2-enoyl]amino]-N-(3-[[6-(4-methylanilino)pyrimidin-4-yl]amino]phenyl)benzamide (isoform PI5P4Kalpha, at pH 7.5 and 37°C); 0.0013 mM for N-[3-([6-[([1,1'-biphenyl]-4-yl)amino]pyrimidin-4-yl]amino)phenyl]-4-[[(2E)-4-(dimethylamino)but-2-enoyl]amino]benzamide (isoform PI5P4Kalpha, at pH 7.5 and 37°C); 0.00134 mM for 4-[[(2E)-4-(dimethylamino)but-2-enoyl]amino]-N-(3-[[7-(4-methylphenyl)-7H-pyrrolo[2,3-d]pyrimidin-4-yl]amino]phenyl)benzamide (isoform PI5P4Kalpha, at pH 7.5 and 37°C); 0.0019 mM for (2Z)-2-(1H-indol-3-yl)-3-(isoquinolin-5-yl)prop-2-enenitrile (isoform PI5P4Kalpha, at pH 7.5 and 37°C); 0.00199 mM for 4-[[(2E)-4-(dimethylamino)but-2-enoyl]amino]-N-(3-[[6-(1H-pyrrolo[2,3-b]pyridin-5-yl)pyrimidin-4-yl]amino]phenyl)benzamide (isoform PI5P4Kalpha, at pH 7.5 and 37°C); 0.002 mM for 4-[[(2E)-4-(dimethylamino)but-2-enoyl]amino]-N-(3-[[6-(1H-pyrrolo[2,3-b]pyridin-5-yl)pyrimidin-4-yl]amino]phenyl)cyclohexane-1-carboxamide (isoform PI5P4Kalpha, at pH 7.5 and 37°C); 0.0021 mM for 3-[[(2E)-4-(dimethylamino)but-2-enoyl]amino]-N-(3-[[6-(1H-pyrrolo[2,3-b]pyridin-5-yl)pyrimidin-4-yl]amino]phenyl)benzamide (isoform PI5P4Kalpha, at pH 7.5 and 37°C); 0.0021 mM for 4-[[(2E)-4-(dimethylamino)but-2-enoyl]amino]-N-(3-[[6-(1H-pyrrolo[2,3-b]pyridin-5-yl)pyrimidin-4-yl]amino]phenyl)benzamide (isoform PI5P4Kalpha, at pH 7.5 and 37°C); 0.0026 mM for (2E)-4-(dimethylamino)-N-[1-[(3-[[6-(1H-pyrrolo[2,3-b]pyridin-5-yl)pyrimidin-4-yl]amino]phenyl)acetyl]piperidin-4-yl]but-2-enamide (isoform PI5P4Kalpha, at pH 7.5 and 37°C); 0.0035 mM for 4-[[(2E)-4-(dimethylamino)but-2-enoyl]amino]-N-(3-[[6-(2-methyl-2H-benzimidazol-5-yl)pyrimidin-4-yl]amino]phenyl)benzamide (isoform PI5P4Kalpha, at pH 7.5 and 37°C); 0.0038 mM for 4-amino-2-(4,4-dimethyl-2-oxoimidazolidin-1-yl)-N-[3-(trifluoromethyl)phenyl]pyrimidine-5-carboxamide (isoform PI5P4Kbeta, at pH 7.5 and 37°C); 0.0052 mM for 4-[[(2E)-4-(dimethylamino)but-2-enoyl]amino]-N-[(3-[[6-(1H-indol-3-yl)pyrimidin-4-yl]amino]phenyl)methyl]benzamide (isoform PI5P4Kalpha, at pH 7.5 and 37°C); 0.0053 mM for 4-[[(2E)-4-(dimethylamino)but-2-enoyl]amino]-N-(5-[[6-(1H-indol-3-yl)pyrimidin-4-yl]amino]-2-methylphenyl)benzamide (isoform PI5P4Kalpha, at pH 7.5 and 37°C); 0.0062 mM for 4-[[(2E)-4-(dimethylamino)but-2-enoyl]amino]-N-(3-[[6-(4-methylanilino)pyrimidin-4-yl]amino]phenyl)benzamide (isoform PI5P4Kbeta, at pH 7.5 and 37°C); 0.0063 mM for N-[3-([6-[([1,1'-biphenyl]-4-yl)amino]pyrimidin-4-yl]amino)phenyl]-4-[[(2E)-4-(dimethylamino)but-2-enoyl]amino]benzamide (isoform PI5P4Kbeta, at pH 7.5 and 37°C); 0.0065 mM for 4-[[(2E)-4-(dimethylamino)but-2-enoyl]amino]-N-(4-methyl-3-[[6-(1H-pyrrolo[2,3-b]pyridin-5-yl)pyrimidin-4-yl]amino]phenyl)benzamide (isoform PI5P4Kalpha, at pH 7.5 and 37°C); 0.0089 mM for 3-[[(2E)-4-(dimethylamino)but-2-enoyl]amino]-N-(3-[[6-(1H-pyrrolo[2,3-b]pyridin-5-yl)pyrimidin-4-yl]amino]phenyl)benzamide (isoform PI5P4Kbeta, at pH 7.5 and 37°C); 0.0099 mM for 4-[[(2E)-4-(dimethylamino)but-2-enoyl]amino]-N-(3-[[7-(4-methylphenyl)-7H-pyrrolo[2,3-d]pyrimidin-4-yl]amino]phenyl)benzamide (isoform PI5P4Kbeta, at pH 7.5 and 37°C); 0.0101 mM for (2E)-4-(dimethylamino)-N-[1-[(3-[[6-(1H-pyrrolo[2,3-b]pyridin-5-yl)pyrimidin-4-yl]amino]phenyl)acetyl]piperidin-4-yl]but-2-enamide (isoform PI5P4Kbeta, at pH 7.5 and 37°C); 0.0109 mM for 4-[[(2E)-4-(dimethylamino)but-2-enoyl]amino]-N-(3-[[6-(1H-pyrrolo[2,3-b]pyridin-5-yl)pyrimidin-4-yl]amino]phenyl)benzamide (isoform PI5P4Kbeta, at pH 7.5 and 37°C); 0.0158 mM for 4-[[(2E)-4-(dimethylamino)but-2-enoyl]amino]-N-(3-[[6-(2-methyl-2H-benzimidazol-5-yl)pyrimidin-4-yl]amino]phenyl)benzamide (isoform PI5P4Kbeta, at pH 7.5 and 37°C); 0.0174 mM for N-(3-[[6-([1,1'-biphenyl]-3-yl)pyrimidin-4-yl]amino]phenyl)-4-[[(2E)-4-(dimethylamino)but-2-enoyl]amino]benzamide (isoform PI5P4Kalpha, at pH 7.5 and 37°C); 0.0193 mM for N-[3-([6-[([1,1'-biphenyl]-3-yl)amino]pyrimidin-4-yl]amino)phenyl]-4-[[(2E)-4-(dimethylamino)but-2-enoyl]amino]benzamide (isoform PI5P4Kalpha, at pH 7.5 and 37°C)
Ki: 0.0205 mM for 4-[[(2E)-4-(dimethylamino)but-2-enoyl]amino]-N-(4-methyl-3-[[6-(1H-pyrrolo[2,3-b]pyridin-5-yl)pyrimidin-4-yl]amino]phenyl)benzamide (isoform PI5P4Kbeta, at pH 7.5 and 37°C); 0.0245 mM for N-[3-([6-[([1,1'-biphenyl]-3-yl)amino]pyrimidin-4-yl]amino)phenyl]-4-[[(2E)-4-(dimethylamino)but-2-enoyl]amino]benzamide (isoform PI5P4Kbeta, at pH 7.5 and 37°C); 0.0298 mM for 4-[[(2E)-4-(dimethylamino)but-2-enoyl]amino]-N-[(3-[[6-(1H-indol-3-yl)pyrimidin-4-yl]amino]phenyl)methyl]benzamide (isoform PI5P4Kbeta, at pH 7.5 and 37°C); 0.0304 mM for N-(3-[[6-([1,1'-biphenyl]-3-yl)pyrimidin-4-yl]amino]phenyl)-4-[[(2E)-4-(dimethylamino)but-2-enoyl]amino]benzamide (isoform PI5P4Kbeta, at pH 7.5 and 37°C); 0.0318 mM for 4-[[(2E)-4-(dimethylamino)but-2-enoyl]amino]-N-(3-[[6-(1H-pyrrolo[2,3-b]pyridin-5-yl)pyrimidin-4-yl]amino]phenyl)cyclohexane-1-carboxamide (isoform PI5P4Kbeta, at pH 7.5 and 37°C); 0.0336 mM for 4-[[(2E)-4-(dimethylamino)but-2-enoyl]amino]-N-(5-[[6-(1H-indol-3-yl)pyrimidin-4-yl]amino]-2-methylphenyl)benzamide (isoform PI5P4Kbeta, at pH 7.5 and 37°C); 0.0356 mM for 4-[[(2E)-4-(dimethylamino)but-2-enoyl]amino]-N-(3-[[6-(1H-pyrrolo[2,3-b]pyridin-5-yl)pyrimidin-4-yl]amino]phenyl)benzamide (isoform PI5P4Kbeta, at pH 7.5 and 37°C)
IC50: 0.00095 mM for THZ-P1-2 (isoform PI5P4Kalpha, at pH 7.5 and 37°C); 0.0059 mM for THZ-P1-2 (isoform PI5P4Kbeta, at pH 7.5 and °C)
Source tissue: HEK-293T cell
Names used: pan-phosphatidylinositol 5-phosphate 4-kinase; PI5P4Kalpha (isoform); PI5P4Kbeta (isoform)

Giudici, M.; Clarke, J.; Irvine, R. Phosphatidylinositol 5-phosphate 4-kinase gamma (PI5P4Kgamma), a lipid signalling enigma (2016), Adv. Biol. Regul., 61, 47-50 .
Organisms: Homo sapiens
Natural substrates and products: ATP + 1-phosphatidyl-1D-myo-inositol 4-phosphate -> ADP + 1-phosphatidyl-1D-myo-inositol 4,5-bisphosphate
Inhibitors (-): AG-538 (at a concentration of 0.02 mM, AG-538 induces an almost complete inhibition of isoform PI5P4Kalpha and inhibits isoforms PI5P4Ks beta and gamma by 90% and 85%, respectively); NIH-12848 (very specific inhibitor)
Variants: N165I (the mutation in isoform PI5P4Kgamma leads to resistance to inhibitor NIH-12848)
Names used: phosphatidylinositol 5-phosphate 4-kinase gamma; PI5P4Kalpha (isoform); PI5P4Kbeta (isoform); PI5P4Kgamma (isoform)

Droubi, A.; Bulley, S.; Clarke, J.; Irvine, R. Nuclear localizations of phosphatidylinositol 5-phosphate 4-kinases alpha and beta are dynamic and independently regulated during starvation-induced stress (2016), Biochem. J., 473, 2155-2163 .
Organisms: Gallus gallus
Natural substrates and products: ATP + 1-phosphatidyl-1D-myo-inositol 5-phosphate -> ADP + 1-phosphatidyl-1D-myo-inositol 4,5-bisphosphate
Localisation: cytoplasm (isoform PI5P4Kalpha is predominantly (possible entirely) cytoplasmic when isoform PI5P4Kbeta is stably deleted from cells. In contrast, when PI5P4Kbeta is inducibly removed within 1 h PI5P4Kalpha retains its wild-type distribution of approximately 50:50 between cytoplasm and nucleus); nucleus (isoform PI5P4Kalpha is chromatin-associated. In the exponential phase of growth PI5P4Kbeta is primarily cytoplasmic but translocates to the nucleus upon growth into the stationary phase or upon serum starvation)
Source tissue: DT-40 cell
Subunits: homodimer (2 * 47000, isoform PI5P4Kgamma, SDS-PAGE); homodimer (2 * 70000, enhanced monomeric green fluorescent protein-tagged isoform PI5P4Kalpha, SDS-PAGE)
Molecular weight: 95000 Da (isoform PI5P4Kgamma, gel filtration)
Names used: phosphatidylinositol 5-phosphate 4-kinase; PI5P4Kalpha (isoform); PI5P4Kbeta (isoform); PI5P4Kgamma (isoform)

Mathre, S.; Reddy, K.B.; Ramya, V.; Krishnan, H.; Ghosh, A.; Raghu, P. Functional analysis of the biochemical activity of mammalian phosphatidylinositol 5 phosphate 4-kinase enzymes (2019), Biosci. Rep., 39, BSR20182210 .
Organisms: Homo sapiens
Natural substrates and products: ATP + 1-phosphatidyl-1D-myo-inositol 5-phosphate -> ADP + 1-phosphatidyl-1D-myo-inositol 4,5-bisphosphate
Metals and ions: Mg2+ (20 mM used in assay conditions)
Function: physiological function (human enzyme isoforms are able to rescue salivary gland cell size defects in the Drosophila enzyme-deficient mutant)
Localisation: cytoplasm; plasma membrane
Cloning: expressed in a enzyme-deficient mutant of Drosophila melanogaster
Names used: phosphatidylinositol 5 phosphate 4-kinase; PIP4K; Pip4k2a (isoform); Pip4k2b (isoform); PIP4K2C (isoform)

Lin, T.C.; Kuo, H.H.; Wu, Y.C.; Pan, T.S.; Yih, L.H. Phosphatidylinositol-5-phosphate 4-kinase gamma accumulates at the spindle pole and prevents microtubule depolymerization (2019), Cell Div., 14, 9-9 .
Organisms: Homo sapiens
Natural substrates and products: ATP + 1-phosphatidyl-1D-myo-inositol 5-phosphate -> ADP + 1-phosphatidyl-1D-myo-inositol 4,5-bisphosphate
Function: malfunction (enzyme depletion enhances the spindle pole accumulation of mitotic centromere-associated kinesin, a microtubule-depolymerizing kinesin, and results in a less stable spindle pole-associated microtubule); physiological function (the enzyme is required for the assembly of bipolar spindles. The enzyme and phosphatidylinositol 4,5-bisphosphate may negatively regulate the microtubule depolymerization activity of mitotic centromere-associated kinesin by reducing polo-like kinase 1-mediated phosphorylation of mitotic centromere-associated kinesin)
Localisation: cytoplasm; nucleus; spindle pole body
Source tissue: CGL-2 cell
Subunits: x * 50000, SDS-PAGE
Names used: phosphatidylinositol-5-phosphate 4-kinase gamma; phosphatidylinositol-5-phosphate 4-kinase type-2 gamma; PIP4KIIgamma

Sharma, S.; Mathre, S.; Ramya, V.; Shinde, D.; Raghu, P. Phosphatidylinositol 5 phosphate 4-kinase regulates plasma-membrane PIP3 turnover and insulin signaling (2019), Cell Rep., 27, 1979-1990 .
Organisms: Drosophila melanogaster
Natural substrates and products: ATP + 1-phosphatidyl-1D-myo-inositol 5-phosphate -> ADP + 1-phosphatidyl-1D-myo-inositol 4,5-bisphosphate
Metals and ions: Mg2+ (20 mM used in assay conditions)
Function: malfunction (enzyme-deficient animals show enhanced insulin signaling-dependent phenotypes and are resistant to the metabolic consequences of a high-sugar diet); metabolism (the enzyme regulates plasma-membrane phosphatidylinositol 3,4,5-trisphosphate turnover and insulin signalling. The enzyme is required to limit phosphatidylinositol 3,4,5-trisphosphate levels during insulin receptor activation)
Localisation: plasma membrane
Source tissue: fat body; salivary gland
Cloning: expressed in a enzyme-deficient mutant of Drosophila melanogaster
Names used: phosphatidylinositol 5 phosphate 4-kinase; PIP4K

Kamalesh, K.; Trivedi, D.; Toscano, S.; Sharma, S.; Kolay, S.; Raghu, P. Phosphatidylinositol 5-phosphate 4-kinase regulates early endosomal dynamics during clathrin-mediated endocytosis (2017), J. Cell Sci., 130, 2119-2133 .
Organisms: Drosophila melanogaster
Natural substrates and products: ATP + 1-phosphatidyl-1D-myo-inositol 5-phosphate -> ADP + 1-phosphatidyl-1D-myo-inositol 4,5-bisphosphate
Function: malfunction (flies lacking the enzyme show mislocalization of rhodopsin 1 on expanded endomembranes within the cell body. Enzyme loss is associated with increased clathrin-mediated endocytosis and an enlarged Rab5-positive compartment in cultured Drosophila cells); physiological function (the enzyme regulates clathrin-mediated endocytosis of rhodopsin 1 and supports rhodopsin 1 trafficking during pupal metamorphosis)
Source tissue: larva; pupa; retina
Names used: phosphatidylinositol 5 phosphate 4-kinase; PIP4K

Noch, E.K.; Yim, I.; Milner, T.A.; Cantley, L.C. Distribution and localization of phosphatidylinositol 5-phosphate, 4-kinase alpha and beta in the brain (2020), J. Comp. Neurol., 529, 434-449 .
Organisms: Mus musculus
Natural substrates and products: ATP + 1-phosphatidyl-1D-myo-inositol 5-phosphate -> ADP + 1-phosphatidyl-1D-myo-inositol 4,5-bisphosphate
Function: physiological function (the enzyme isoforms play potential roles in synaptic transmission)
Source tissue: brain (isoform PI5P4Kalpha is expressed in adulthood, whereas isoform PI5P4Kbeta is expressed early in development); cerebral cortex (isoform PI5P4Kbeta is expressed in neuronal populations, especially hippocampus and cortex); corpus callosum (isoform PI5P4Kalpha localizes to white matter tracts, especially the corpus callosum); hippocampus (isoform PI5P4Kbeta is expressed in neuronal populations, especially hippocampus and cortex); neuron (both isoforms PI5P4Kalpha and PI5P4Kbeta are contained in axon terminals and dendritic spines adjacent to the synaptic membrane)
Names used: phosphatidylinositol 5-phosphate, 4-kinase alpha (isoform); phosphatidylinositol 5-phosphate, 4-kinase beta (isoform); PI5P4Kalpha (isoform); PI5P4Kbeta (isoform)

Manz, T.D.; Sivakumaren, S.C.; Ferguson, F.M.; Zhang, T.; Yasgar, A.; Seo, H.S.; Ficarro, S.B.; Card, J.D.; Shim, H.; Miduturu, C.V.; Simeonov, A.; Shen, M.; Marto, J.A.; Dhe-Paganon, S.; Hall, M.D.; Cantley, L.C.; Gray, N.S. Discovery and structure-activity relationship study of (Z)-5-methylenethiazolidin-4-one derivatives as potent and selective pan-phosphatidylinositol 5-phosphate 4-kinase inhibitors (2020), J. Med. Chem., 63, 4880-4895 .
Organisms: Homo sapiens
Natural substrates and products: ATP + 1-phosphatidyl-1D-myo-inositol 5-phosphate -> ADP + 1-phosphatidyl-1D-myo-inositol 4,5-bisphosphate
Inhibitors (-): (E)-N-(4-(5-((2,5-dioxopyrrolidin-3-ylidene)methyl)pyridin-3-yl)phenyl)methanesulfonamide; (Z)-1-(4-(5-((2-imino-4-oxothiazolidin-5-ylidene)methyl)pyridin-3-yl)phenyl)-3-methylurea; (Z)-2-imino-5-((5-(4-(methylsulfonyl)phenyl)pyridin-3-yl)methylene)thiazolidin-4-one; (Z)-2-imino-5-((5-(4-(trifluoromethoxy)phenyl)pyridin-3-yl)methylene)thiazolidin-4-one; (Z)-2-imino-5-((5-(4-(trifluoromethyl)phenyl)pyridin-3-yl)methylene)thiazolidin-4-one; (Z)-2-imino-5-((5-(4-methoxynaphthalen-1-yl)pyridin-3-yl)methylene)thiazolidin-4-one; (Z)-4-(5-((2-imino-4-oxothiazolidin-5-ylidene)methyl)pyridin-3-yl)-N-methylbenzenesulfonamide; (Z)-5-((5-(4-(dimethylamino)phenyl)pyridin-3-yl)methylene)-2-iminothiazolidin-4-one; (Z)-5-((5-(4-fluorophenyl)pyridin-3-yl)methylene)-2-iminothiazolidin-4-one; (Z)-N-(3-(5-((2-imino-4-oxothiazolidin-5-ylidene)methyl)pyridin-3-yl)phenyl)acetamide; (Z)-N-(4-(2-amino-5-((2-imino-4-oxothiazolidin-5-ylidene)-methyl)pyridin-3-yl)phenyl)methanesulfonamide; (Z)-N-(4-(5-((2,4-dioxo-oxazolidin-5-ylidene)methyl)pyridin-3-yl)phenyl)methanesulfonamide; (Z)-N-(4-(5-((2,4-dioxothiazolidin-5-ylidene)methyl)pyridin-3-yl)phenyl)methanesulfonamide; (Z)-N-(4-(5-((2-imino-4-oxothiazolidin-5-ylidene)methyl)pyridin-3-yl)phenyl)acetamide; (Z)-N-(4-(5-((2-imino-4-oxothiazolidin-5-ylidene)methyl)pyridin-3-yl)phenyl)methanesulfonamide (i.e. CVM-05-002, potent and selective inhibitor for isoform PI5P4Kalpha); (Z)-N-(4-(6-amino-5-((2-imino-4-oxothiazolidin-5-ylidene)methyl)pyridin-3-yl)phenyl)methanesulfonamide; N-(3-((5-(4-(methylsulfonamido)phenyl)pyridin-3-yl)amino)phenyl)acetamide; N-(3-((5-(4-(Mmthylsulfonamido)phenyl)pyridin-3-yl)oxy)phenyl)acetamide; N-(3-(5-(4-(methylsulfonamido)phenyl)pyridin-3-yl)phenyl)acetamide; N-(4-(5-(1H-indol-4-yl)pyridin-3-yl)phenyl)methanesulfonamide; N-(4-(5-(2-oxoindolin-4yl)pyridin-3-yl)phenyl)methanesulfonamide; N-(4-(5-(4-(3-methylureido)phenyl)pyridin-3-yl)phenyl)methanesulfonamide; N-(5-(5-(1H-indol-4-yl)pyridin-3-yl)phenyl)methanesulfonamide; N-(6-(5-(1H-indol-4-yl)pyridin-3-yl)phenyl)methanesulfonamide
IC50: 0.00013 mM for (Z)-N-(4-(5-((2,4-dioxothiazolidin-5-ylidene)methyl)pyridin-3-yl)phenyl)methanesulfonamide (isoform PI5P4Kalpha, at pH 7.4 and 25°C); 0.00027 mM for (Z)-N-(4-(5-((2-imino-4-oxothiazolidin-5-ylidene)methyl)pyridin-3-yl)phenyl)methanesulfonamide (isoform PI5P4Kalpha, at pH 7.4 and 25°C); 0.00066 mM for (Z)-N-(4-(2-amino-5-((2-imino-4-oxothiazolidin-5-ylidene)-methyl)pyridin-3-yl)phenyl)methanesulfonamide (isoform PI5P4Kalpha, at pH 7.4 and 25°C); 0.0014 mM for (Z)-4-(5-((2-imino-4-oxothiazolidin-5-ylidene)methyl)pyridin-3-yl)-N-methylbenzenesulfonamide (isoform PI5P4Kalpha, at pH 7.4 and 25°C); 0.0017 mM for (Z)-N-(4-(5-((2-imino-4-oxothiazolidin-5-ylidene)methyl)pyridin-3-yl)phenyl)methanesulfonamide (isoform PI5P4Kbeta, at pH 7.4 and 25°C); 0.0018 mM for (Z)-1-(4-(5-((2-imino-4-oxothiazolidin-5-ylidene)methyl)pyridin-3-yl)phenyl)-3-methylurea (isoform PI5P4Kalpha, at pH 7.4 and 25°C); 0.0019 mM for (Z)-N-(4-(5-((2,4-dioxothiazolidin-5-ylidene)methyl)pyridin-3-yl)phenyl)methanesulfonamide (isoform PI5P4Kbeta, at pH 7.4 and 25°C); 0.002 mM for N-(4-(5-(1H-indol-4-yl)pyridin-3-yl)phenyl)methanesulfonamide (isoform PI5P4Kalpha, at pH 7.4 and 25°C); 0.0021 mM for N-(5-(5-(1H-indol-4-yl)pyridin-3-yl)phenyl)methanesulfonamide (isoform PI5P4Kalpha, at pH 7.4 and 25°C); 0.0027 mM for (Z)-N-(4-(2-amino-5-((2-imino-4-oxothiazolidin-5-ylidene)-methyl)pyridin-3-yl)phenyl)methanesulfonamide (isoform PI5P4Kbeta, at pH 7.4 and 25°C); 0.0032 mM for N-(6-(5-(1H-indol-4-yl)pyridin-3-yl)phenyl)methanesulfonamide (isoform PI5P4Kalpha, at pH 7.4 and 25°C); 0.0037 mM for N-(4-(5-(4-(3-methylureido)phenyl)pyridin-3-yl)phenyl)methanesulfonamide (isoform PI5P4Kalpha, at pH 7.4 and 25°C); 0.0039 mM for (Z)-2-imino-5-((5-(4-methoxynaphthalen-1-yl)pyridin-3-yl)methylene)thiazolidin-4-one (isoform PI5P4Kalpha, at pH 7.4 and 25°C); 0.004 mM for (Z)-N-(4-(6-amino-5-((2-imino-4-oxothiazolidin-5-ylidene)methyl)pyridin-3-yl)phenyl)methanesulfonamide (isoform PI5P4Kalpha, at pH 7.4 and 25°C); 0.0043 mM for (Z)-4-(5-((2-imino-4-oxothiazolidin-5-ylidene)methyl)pyridin-3-yl)-N-methylbenzenesulfonamide (isoform PI5P4Kbeta, at pH 7.4 and 25°C); 0.0053 mM for N-(3-(5-(4-(methylsulfonamido)phenyl)pyridin-3-yl)phenyl)acetamide (isoform PI5P4Kalpha, at pH 7.4 and 25°C); 0.0061 mM for (E)-N-(4-(5-((2,5-dioxopyrrolidin-3-ylidene)methyl)pyridin-3-yl)phenyl)methanesulfonamide (isoform PI5P4Kalpha, at pH 7.4 and 25°C); 0.0086 mM for (Z)-1-(4-(5-((2-imino-4-oxothiazolidin-5-ylidene)methyl)pyridin-3-yl)phenyl)-3-methylurea (isoform PI5P4Kbeta, at pH 7.4 and 25°C); 0.0088 mM for (Z)-5-((5-(4-(dimethylamino)phenyl)pyridin-3-yl)methylene)-2-iminothiazolidin-4-one (isoform PI5P4Kalpha, at pH 7.4 and 25°C); 0.0089 mM for N-(4-(5-(2-oxoindolin-4yl)pyridin-3-yl)phenyl)methanesulfonamide (isoform PI5P4Kalpha, at pH 7.4 and 25°C); 0.009 mM for N-(3-((5-(4-(Mmthylsulfonamido)phenyl)pyridin-3-yl)oxy)phenyl)acetamide (isoform PI5P4Kalpha, at pH 7.4 and 25°C); 0.0094 mM for N-(4-(5-(1H-indol-4-yl)pyridin-3-yl)phenyl)methanesulfonamide (isoform PI5P4Kbeta, at pH 7.4 and 25°C); 0.011 mM for (Z)-2-imino-5-((5-(4-(trifluoromethoxy)phenyl)pyridin-3-yl)methylene)thiazolidin-4-one (isoform PI5P4Kalpha, at pH 7.4 and 25°C); 0.011 mM for (Z)-N-(3-(5-((2-imino-4-oxothiazolidin-5-ylidene)methyl)pyridin-3-yl)phenyl)acetamide (isoform PI5P4Kalpha, at pH 7.4 and 25°C); 0.011 mM for (Z)-N-(4-(5-((2-imino-4-oxothiazolidin-5-ylidene)methyl)pyridin-3-yl)phenyl)acetamide (isoform PI5P4Kalpha, at pH 7.4 and 25°C); 0.014 mM for N-(3-((5-(4-(methylsulfonamido)phenyl)pyridin-3-yl)amino)phenyl)acetamide (isoform PI5P4Kalpha, at pH 7.4 and 25°C); 0.015 mM for N-(4-(5-(2-oxoindolin-4yl)pyridin-3-yl)phenyl)methanesulfonamide (isoform PI5P4Kbeta, at pH 7.4 and 25°C); 0.021 mM for (Z)-N-(4-(5-((2,4-dioxo-oxazolidin-5-ylidene)methyl)pyridin-3-yl)phenyl)methanesulfonamide (isoform PI5P4Kalpha, at pH 7.4 and 25°C); 0.022 mM for N-(5-(5-(1H-indol-4-yl)pyridin-3-yl)phenyl)methanesulfonamide (isoform PI5P4Kbeta, at pH 7.4 and 25°C)
IC50: 0.025 mM for (Z)-N-(4-(6-amino-5-((2-imino-4-oxothiazolidin-5-ylidene)methyl)pyridin-3-yl)phenyl)methanesulfonamide (isoform PI5P4Kbeta, at pH 7.4 and 25°C); 0.025 mM for N-(3-((5-(4-(Mmthylsulfonamido)phenyl)pyridin-3-yl)oxy)phenyl)acetamide (isoform PI5P4Kbeta, at pH 7.4 and 25°C); 0.026 mM for (Z)-2-imino-5-((5-(4-(trifluoromethyl)phenyl)pyridin-3-yl)methylene)thiazolidin-4-one (isoform PI5P4Kbeta, at pH 7.4 and 25°C); 0.027 mM for (E)-N-(4-(5-((2,5-dioxopyrrolidin-3-ylidene)methyl)pyridin-3-yl)phenyl)methanesulfonamide (isoform PI5P4Kbeta, at pH 7.4 and 25°C); 0.028 mM for (Z)-5-((5-(4-fluorophenyl)pyridin-3-yl)methylene)-2-iminothiazolidin-4-one (isoform PI5P4Kbeta, at pH 7.4 and 25°C); 0.029 mM for N-(6-(5-(1H-indol-4-yl)pyridin-3-yl)phenyl)methanesulfonamide (isoform PI5P4Kbeta, at pH 7.4 and 25°C); 0.035 mM for (Z)-2-imino-5-((5-(4-(methylsulfonyl)phenyl)pyridin-3-yl)methylene)thiazolidin-4-one (isoform PI5P4Kalpha, at pH 7.4 and 25°C); 0.036 mM for N-(3-(5-(4-(methylsulfonamido)phenyl)pyridin-3-yl)phenyl)acetamide (isoform PI5P4Kbeta, at pH 7.4 and 25°C); 0.043 mM for N-(4-(5-(4-(3-methylureido)phenyl)pyridin-3-yl)phenyl)methanesulfonamide (isoform PI5P4Kbeta, at pH 7.4 and 25°C); 0.045 mM for N-(3-((5-(4-(methylsulfonamido)phenyl)pyridin-3-yl)amino)phenyl)acetamide (isoform PI5P4Kbeta, at pH 7.4 and 25°C); 0.05 mM for (Z)-2-imino-5-((5-(4-(trifluoromethyl)phenyl)pyridin-3-yl)methylene)thiazolidin-4-one (IC50 above 0.05 mM, isoform PI5P4Kalpha, at pH 7.4 and 25°C); 0.05 mM for (Z)-5-((5-(4-fluorophenyl)pyridin-3-yl)methylene)-2-iminothiazolidin-4-one (IC50 above 0.05 mM, isoform PI5P4Kalpha, at pH 7.4 and 25°C); 0.05 mM for (Z)-2-imino-5-((5-(4-(methylsulfonyl)phenyl)pyridin-3-yl)methylene)thiazolidin-4-one (IC50 above 0.05 mM, isoform PI5P4Kbeta, at pH 7.4 and 25°C); 0.05 mM for (Z)-2-imino-5-((5-(4-(trifluoromethoxy)phenyl)pyridin-3-yl)methylene)thiazolidin-4-one (IC50 above 0.05 mM, isoform PI5P4Kbeta, at pH 7.4 and 25°C); 0.05 mM for (Z)-2-imino-5-((5-(4-methoxynaphthalen-1-yl)pyridin-3-yl)methylene)thiazolidin-4-one (IC50 above 0.05 mM, isoform PI5P4Kbeta, at pH 7.4 and 25°C); 0.05 mM for (Z)-5-((5-(4-(dimethylamino)phenyl)pyridin-3-yl)methylene)-2-iminothiazolidin-4-one (IC50 above 0.05 mM, isoform PI5P4Kbeta, at pH 7.4 and 25°C); 0.05 mM for (Z)-N-(3-(5-((2-imino-4-oxothiazolidin-5-ylidene)methyl)pyridin-3-yl)phenyl)acetamide (IC50 above 0.05 mM, isoform PI5P4Kbeta, at pH 7.4 and 25°C); 0.05 mM for (Z)-N-(4-(5-((2,4-dioxo-oxazolidin-5-ylidene)methyl)pyridin-3-yl)phenyl)methanesulfonamide (IC50 above 0.05 mM, isoform PI5P4Kbeta, at pH 7.4 and 25°C); 0.05 mM for (Z)-N-(4-(5-((2-imino-4-oxothiazolidin-5-ylidene)methyl)pyridin-3-yl)phenyl)acetamide (IC50 above 0.05 mM, isoform PI5P4Kbeta, at pH 7.4 and 25°C)
Source tissue: HEK-293T cell
Crystal structure: isoform PI5P4Kalpha in complex with inhibitor CVM-05-002, sitting drop vapor diffusion method, using 2 M NH4 (pH 6.5)
Names used: pan-phosphatidylinositol 5-phosphate 4-kinase; pan-PI5P4K; PI5P4Kalpha (isoform); PI5P4Kbeta (isoform)

Davis, M.; Sasaki, A.; Simeonov, A. Method for assaying the lipid kinase phosphatidylinositol-5-phosphate 4-kinase alpha in quantitative high-throughput screening (qHTS) bioluminescent format (2016), Methods Mol. Biol., 1376, 1-9 .
Organisms: Homo sapiens
Protein: PIP4K2A (P48426)
Natural substrates and products: ATP + 1-phosphatidyl-1D-myo-inositol 5-phosphate -> ADP + 1-phosphatidyl-1D-myo-inositol 4,5-bisphosphate
Names used: phosphatidylinositol-5-phosphate 4-kinase alpha; PI5P4Kalpha

Lundquist, M.; Goncalves, M.; Loughran, R.; Possik, E.; Vijayaraghavan, T.; Yang, A.; Pauli, C.; Ravi, A.; Verma, A.; Yang, Z.; Johnson, J.; Wong, J.; Ma, Y.; Hwang, K.; Weinkove, D.; Divecha, N.; Asara, J.; Elemento, O.; Rubin, M.; Kimmelman, A.; Pause, A. Phosphatidylinositol-5-phosphate 4-kinases regulate cellular lipid metabolism by facilitating autophagy (2018), Mol. Cell., 70, 531-544 .
Organisms: Mus musculus
Natural substrates and products: ATP + 1-phosphatidyl-1D-myo-inositol 5-phosphate -> ADP + 1-phosphatidyl-1D-myo-inositol 4,5-bisphosphate
Function: malfunction (mice lacking both enzyme isoforms in the liver have a defect in the ability to catabolize lipid droplets following a period of fasting. Enzyme loss of both isoforms results in lipid droplets accumulation and autophagy defects in MEF cells. Enzyme loss modifies expression of lysosomal and mTORC1 genes and alters metabolism as well as increases transcription factor EB nuclear translocation and activity); physiological function (the enzyme plays a critical role in autophagy in times of energy stress)
Source tissue: liver; MEF cell
Names used: phosphatidylinositol-5-phosphate 4-kinase; PI5P4Kalpha; Pip4k2a; Pip4k2b